EC 1.14.99.66: [histone H3]-N6,N6-dimethyl-L-lysine4 FAD-dependent demethylase (BRENDA) (part 2 of 5)

Cofactors:
- LSD1 recruitment to sites of DNA damage is dependent on E3 ligase RNF168, RNF168 interacts with LSD1, overview. Rapid, transient recruitment of RNF168 to damage sites is H2A.X independent; Homo sapiens [Mosammaparast 2013]
- FAD; Homo sapiens, Mus musculus [Mimasu 2008a, Kakizawa 2018, Huang 2009b, Brasacchio 2009, Tan 2019, Kong 2011]
- FAD (FAD treatment of cells enables an increase in the amount of intracellular FAD and promotes neuronal differentiation of human neural stem cells derived from fetal brain or from induced pluripotent stem cells. Depression of FAD-dependent histone demethylase, lysine-specific demethylase-1 (LSD1), prevents FAD-induced neuronal differentiation. FAD influx facilitates nuclear localization of LSD1 and its enzymatic activity); Homo sapiens [Hirano 2017]
- FAD (a flavin-containing enzyme); Homo sapiens [Luka 2011a]
- FAD (dependent on); Drosophila melanogaster, Homo sapiens, Arabidopsis thaliana, Caenorhabditis elegans, Mus musculus [Forneris 2009, Vyas 2017, Gaweska 2009, Marmorstein 2009, Culhane 2006, Lee 2006b, Huang 2007]
- FAD (dependent on, required for catalysis. THe FAD is noncovalently bound at the amine oxidase domain (AOD)); Homo sapiens [Burg 2016]
- FAD (essentially required); Homo sapiens [Mimasu 2008b]
- FAD (flavoenzyme); Mus musculus [Ciccone 2009]
- FAD (histone demethylation involves the enzyme-bound FAD cofactor); Homo sapiens [Forneris 2005a]
- FAD (required); Homo sapiens [Janzer 2012]
- FAD (required for catalysis); Homo sapiens [Amano 2017]
- FAD (required, a flavin-containing enzyme); Homo sapiens [Luka 2011b]
- flavin; Arabidopsis thaliana [Spedaletti 2008]
- flavin (dependent on); Mus musculus, Drosophila melanogaster, Homo sapiens [Karytinos 2009, Forneris 2008]

Metals and ions:
- Fe2+ (required); Homo sapiens [Lee 2006b]
- Fe2+ (required for catalysis); Homo sapiens, Mus musculus [Liu 2017, Popova 2016]

Activators (+):
- binding kinetic analysis of folate derivatives, e.g. folates bound to glutamates, the (6R,S) form of the natural pentaglutamate form of tetrahydrofolate bound with the highest affinity to full-length LSD1, overview; Homo sapiens [Luka 2011a]
- CoREST (i.e. REST corepressor 1, regulates LSD1 activity towards nucleosomes. CoREST does not alter the catalytic efficiency toward minimal peptide substrat); Homo sapiens [Burg 2016]
- CoREST (the co-repressor CoREST stabilizes LSD1 and increases in vitro LSD1 activity by approximately twofold and is essential for LSD1-mediated demethylation in intact nucleosomes in vivo and for the in vitro demethylation of nucleosomal particles, binding structure, overview); Homo sapiens [Forneris 2009]
- glycerol (inhibits at 10%, activates at above 30%); Arabidopsis thaliana [Spedaletti 2008]
- tetrahydrofolate; Homo sapiens [Luka 2011a]
- tetrahydrofolate (binding kinetic analysis of folate derivatives, e.g. folates bound to glutamates, the (6R,S) form of the natural pentaglutamate form of tetrahydrofolate bound with the highest affinity to full-length LSD1, binding of different forms of folate to LSD1, and binding structures, overview); Homo sapiens [Luka 2011b]

Inhibitors (-):
- (bis)urea and (bis)thiourea inhibitors of lysine-specific demethylase 1 as epigenetic modulators with the potential for use as antitumor agents, overview. No inhibition by 7 and 17, poor inhibition by 11; Homo sapiens [Sharma 2010]
- N-substituted tranylcypromine derivatives without a basic function or even a polar group are potent inhibitors of LSD1 in vitro and effectively inhibit colony formation of leukemic cells in culture, but block the structurally related monoamine oxidases. The introduction of a polar, non-basic function leads to optimized structures that retain potent LSD1 inhibitors but exhibit selectivity over MAOs and are highly potent in the suppression of colony formation of cultured leukemic cells; Homo sapiens [Schulz-Fincke 2018]
- TAL1-associated LSD1, HDAC1, and their enzymatic activities are coordinately down-regulated during the early phases of erythroid differentiation; Mus musculus [Hu 2009]
- a suicide inhibitor consisting of a 21-residue histone H3 peptide, in which K4 is modified by an N-methylpropargyl group, forms a covalent adduct with the reactive N5 atom of the flavin isoalloxazine ring via the N-methylpropargyl group, permitting the visualization of the first seven residues in the histone H3 peptide in the crystal structure. The residues adopt three successive gamma-turns, resulting in an approximately W-shaped conformation of the H3 peptide backbone. The inhibitor and LSD1 interact through a series of main and side chain hydrogen bonds and van der Waals contacts, further stabilizing the compact conformation of the H3 peptide. Notable interactions with the inhibitor include hydrogen bonds to its R2 and Q5 side chains and a salt bridge interaction between the alpha-amine of A1 and Asp555 in LSD. The addition of acetyl or glycyl blocking groups to the N-terminus of the H3K4me2 peptide or the substitution of the epsilon-amine of A1 with a methyl group disrupts the ionic interaction between Asp555 in LSD1 and the H3 peptide alpha-amine, diminishing specificity over 20fold. And analysis of the LSD1/CoREST-C complex co-crystallized with a 20-residue histone H3 peptide inhibitor in which Lys4 is mutated to a methionine (H3K4M). The overall conformation of the H3K4M peptide is roughly U-shaped, a binding mode that is strikingly different than the gamma-turn geometry adopted by the suicide inhibitor. The peptide's binding is stabilized by a complex network of intramolecular hydrogen bonds and intermolecular hydrogen bonds and van der Waals contacts with residues comprising the substrate binding cleft of LSD1. In particular, multiple hydrogen bonds and salt bridge interactions with the guanidinium groups of R2 and R8 in H3K4M appear to be important in maintaining the peptide's conformation and interactions with LSD1. This binding mode positions M4, which functions as a methyllysine mimic, into the pocket adjacent to the flavin moiety of FAD. Modeling of K4me2 based on the coordinates of the M4 side chain indicates that the dimethyl epsilon-amine group is at an appropriate distance for hydride transfer to the N5 atom in the FAD isoalloxazine ring; Homo sapiens [Marmorstein 2009]
- besides histone H3, no other core histones exhibit inhibition of KDM1A demethylation activity; KDM1A tolerance for 3-[(3-cholamidopropyl)-dimethylammonio]-1-propanesulfonate (CHAPS) at 0.01% w/v and dimethyl sulfoxide (DMSO) at 10% v/v; Homo sapiens [Burg 2016]
- biguanide and bisguanidine polyamine analogues are potent inhibitors of LSD1. These analogues inhibit LSD1 in human colon carcinoma cells and affect a reexpression of multiple, aberrantly silenced genes important in the development of colon cancer, including members of the secreted frizzle-related proteins (SFRPs) and the GATA family of transcription factors. Reexpression is concurrent with increased H3K4me2 and acetyl-H3K9 marks, decreased H3K9me1 and H3K9me2 repressive marks. Inhibition detection via global H3K4me1 and H3K4me2 levels. HCT116 cells are exposed to increasing concentrations of the indicated compound for 48 h,and 00.03 mg of nuclear protein per lane is analyzed for expression of H3K4me1, H3K4me2, and H3K9me2, overview. Exposure to compounds 1c and 2d produces significant increases in both H3K4me1 and H3K4me2, without affecting global H3K9me2 levels; Homo sapiens [Huang 2007]
- demethylation activity is decreased by other modifications on the H3 tail, such as acetylation and phosphorylation, suggesting possible regulatory mechanisms; Homo sapiens [Mimasu 2008b]
- depletion of LSD1 or inhibition of its activity with monoamine oxidase inhibitors (MAOIs) results in the accumulation of repressive chromatin and a block to viral gene expression; Homo sapiens [Liang 2009]
- design and development of LSD1 inhibitors, overview; Homo sapiens [Forneris 2008]
- histone deacetylase (HDAC) inhibitors are a promising class of anticancer agents for the treatment of solid and hematological malignancies. HDAC inhibitors diminish histone H3 lysine 4 (H3K4) demethylation by LSD1 in vitro. In vivo analysis reveals an increased H3K4 methylation concomitant with inhibition of nucleosomal deacetylation by HDAC inhibitors. Histone H3K4 demethylation is a secondary target of HDAC inhibitors; Homo sapiens [Lee 2006b]
- in p53-null mice, LSD1 binding is depleted, H3K4me2 is increased, and H3K9me2 remains unchanged compared to those of the wild type; Mus musculus [Tsai 2008]
- inhibitor synthesis and proposed inactivation mechanism of LSD1, overview; Homo sapiens [Culhane 2006]
- oligoamine analogues are competitive inhibitors of recombinant LSD1. Oligoamine analogues inhibit lysine-specific demethylase 1 and induce reexpression of epigenetically silenced genes, overview. Treatment of HCT-116 colon adenocarcinoma cells in vitro results in increased H3K4 methylation and reexpression of silenced SFRP genes. This reexpression is also accompanied by a decrease in H3K9me2 repressive mark. Use of LSD1 inhibitors in combination with a DNA methyltransferase (DNMT) inhibitors (5-aza-2'-deoxycitidine and 5-azacytidine) is a combination that is not only more efficacious in reactivating specific aberrantly silenced genes but also leads to profound inhibition of the growth of established human colon cancer xenografts in a nude mouse model; Homo sapiens [Huang 2009b]
- oligoamine analogues inhibit lysine-specific demethylase 1 and induce reexpression of epigenetically silenced genes, overview. Treatment of HCT-116 colon adenocarcinoma cells in vitro results in increased H3K4 methylation and reexpression of silenced SFRP genes. This reexpression is also accompanied by a decrease in H3K9me2 repressive mark; Homo sapiens [Huang 2009a]
- phosphorylation of the H3Ser10 residue totally abolishes the AtLSD1 demethylase activity toward the H3K4me1 peptide; Arabidopsis thaliana [Spedaletti 2008]
- small molecule inhibitors of LSD1 inhibit xenograft tumor growth; Homo sapiens [Schulte 2009]
- structural analysis of homoserine-substituted inhibitor peptide-bound LSD1-CoREST complex, overview; Homo sapiens [Amano 2017]
- trans-2-phenylcyclopropylamine-modified peptides containing a longer side chain, which can react with FAD in the active site, are potent LSD1-selective inhibitors; Homo sapiens [Kakizawa 2018]
- (12E)-N,N'-diethyl-5,10,16,21-tetraazapentacos-12-ene-1,25-diamine; Homo sapiens [Huang 2009a, Huang 2009b]
- (13Z)-N,N'-diethyl-6,11,16,21-tetraazahexacos-13-ene-1,26-diamine; Homo sapiens [Huang 2009a, Huang 2009b]
- (19E)-N,N'-diethyl-6,12,17,22,27,33-hexaazaoctatriacont-19-ene-1,38-diamine; Homo sapiens [Huang 2009a]
- (19E)-N,N'-diethyl-6,12,17,22,27,33-hexaazaoctatriacont-19-ene-1,38-diamine (i.e PG-11144, exhibits competitive inhibition kinetics at concentrations below 0.010 mmol/l. PG-11144 combined with a DNMT inhibitor increases H3K4 methylation and profoundly inhibits growth of established tumors in vivo); Homo sapiens [Huang 2009b]
- (19Z)-N,N'-diethyl-6,12,17,22,27,33-hexaazaoctatriacont-19-ene-1,38-diamine; Homo sapiens [Huang 2009a, Huang 2009b]
- (2-hydroxyacetyl)-L-alanyl-L-arginyl-L-threonyl-L-methionyl-L-glutaminyl-L-threonyl-L-alanyl-L-arginyl-L-lysyl-L-seryl-L-threonylglycylglycyl-L-lysyl-L-alanyl-L-prolyl-L-arginyl-L-lysyl-L-glutaminyl-L-leucine; Homo sapiens [Amano 2017]
- (2-hydroxyacetyl)-L-arginyl-L-threonyl-L-methionyl-L-glutaminyl-L-threonyl-L-alanyl-L-arginyl-L-lysyl-L-seryl-L-threonylglycylglycyl-L-lysyl-L-alanyl-L-prolyl-L-arginyl-L-lysyl-L-glutaminyl-L-leucine; Homo sapiens [Amano 2017]
- (25E)-N,N'-diethyl-5,11,17,23,28,33,39,45-octaazapentacont-25-ene-1,50-diamine; Homo sapiens [Huang 2009a, Huang 2009b]
- (25Z)-N,N'-diethyl-6,12,18,23,28,33,39,45-octaazapentacont-25-ene-1,50-diamine; Homo sapiens [Huang 2009a, Huang 2009b]
- (2Z)-N-[4-(ethylamino)butyl]-N'-(4-[[4-(ethylamino)butyl]amino]butyl)but-2-ene-1,4-diamine; Homo sapiens [Huang 2009a, Huang 2009b]
- (2Z)-N-ethyl-N'-[4-[(4-[[(2Z)-4-(ethylamino)but-2-en-1-yl]amino]butyl)amino]butyl]but-2-ene-1,4-diamine; Homo sapiens [Huang 2009a, Huang 2009b]
- 1,1'-[butane-1,4-diylbis(iminopropane-3,1-diyl)]bis[3-(2,2-diphenylethyl)guanidine]; Homo sapiens [Huang 2007]
- 1,1'-[butane-1,4-diylbis(iminopropane-3,1-diyl)]bis[3-(3,3-diphenylpropyl)guanidine]; Homo sapiens [Huang 2007]
- 1,1'-[heptane-1,7-diylbis(iminopropane-3,1-diyl)]bis(3-methylguanidine); Homo sapiens [Huang 2007]
- 1,1'-[heptane-1,7-diylbis(iminopropane-3,1-diyl)]bis(3-phenylguanidine); Homo sapiens [Huang 2007]
- 1,1'-[propane-1,3-diylbis(iminopropane-3,1-diyl)]bis(2,3-dimethylguanidine); Homo sapiens [Huang 2007]
- 1,1'-[propane-1,3-diylbis(iminopropane-3,1-diyl)]bis(3-methylguanidine); Homo sapiens [Huang 2007]
- 1,1'-[propane-1,3-diylbis(iminopropane-3,1-diyl)]bis(3-phenylguanidine); Homo sapiens [Huang 2007]
- 1,11-bis(N2,N3-dimethyl-N1-guanidino)-4,8-diazaundecane; Homo sapiens [Huang 2007]
- 1,11-bis-[3-[1-(1,1-diphenylmethyl)thioureado]]-4,8-diazaundecane (48.9% inhibition at 0.01 mM); Homo sapiens [Sharma 2010]
- 1,11-bis-[3-[1-(2,2-diphenylethyl)thioureado]]-4,8-diazaundecane (75.2% inhibition at 0.01 mM); Homo sapiens [Sharma 2010]
- 1,11-bis-[3-[1-(3,3-diphenylpropyl)thioureado]]-4,8-diazaundecane (7.8% inhibition at 0.01 mM); Homo sapiens [Sharma 2010]
- 1,11-bis-[3-[1-(3,3-diphenylpropyl)ureado]]-4,8-diazaundecane (7.1% inhibition at 0.01 mM); Homo sapiens [Sharma 2010]
- 1,11-bis-[3-[1-(benzyl)thioureado]]-4,8-diazaundecane (47.9% inhibition at 0.01 mM); Homo sapiens [Sharma 2010]
- 1,11-bis-[3-[1-(benzyl)ureado]]-4,8-diazaundecane (39.5% inhibition at 0.01 mM); Homo sapiens [Sharma 2010]
- 1,11-bis-[3-[1-(ethyl)thioureado]]-4,8-diazaundecane (63.8% inhibition at 0.01 mM); Homo sapiens [Sharma 2010]
- 1,11-bis-[3-[1-(ethyl)ureado]]-4,8-diazaundecane (34.5% inhibition at 0.01 mM); Homo sapiens [Sharma 2010]
- 1,11-bis-[3-[1-(n-propyl)ureado]]-4,8-diazaundecane (48.7% inhibition at 0.01 mM); Homo sapiens [Sharma 2010]
- 1,11-bis-[5-[1-(N,N-diphenyl)carbamyl]ureado]-4,8-diazaundecane (8.5% inhibition at 0.01 mM); Homo sapiens [Sharma 2010]
- 1,12-bis-[3-[1-(1,1-diphenylmethyl)thioureado]]-4,9-diazadodecane (65.6% inhibition at 0.01 mM); Homo sapiens [Sharma 2010]
- 1,12-bis-[3-[1-(2,2-diphenylethyl)thioureado]]-4,9-diazadodecane (82.9% inhibition at 0.01 mM); Homo sapiens [Sharma 2010]
- 1,12-bis-[3-[1-(3,3-diphenylpropyl)thioureado]]-4,9-diazadodecane (21.4% inhibition at 0.01 mM); Homo sapiens [Sharma 2010]
- 1,12-bis-[3-[1-(3,3-diphenylpropyl)ureado]]-4,9-diazadodecane (25.4% inhibition at 0.01 mM); Homo sapiens [Sharma 2010]
- 1,12-bis-[3-[1-(benzyl)ureado]]-4,9-diazadodecane (50.5% inhibition at 0.01 mM); Homo sapiens [Sharma 2010]
- 1,12-bis-[3-[1-(ethyl)thioureado]]-4,9-diazadodecane (60% inhibition at 0.01 mM); Homo sapiens [Sharma 2010]
- 1,12-bis-[3-[1-(ethyl)ureado]]-4,9-diazadodecane (50.8% inhibition at 0.01 mM); Homo sapiens [Sharma 2010]
- 1,12-bis-[3-[1-(n-propyl)thioureado]]-4,9-diazadodecane (10.4% inhibition at 0.01 mM); Homo sapiens [Sharma 2010]
- 1,12-bis-[3-[1-(n-propyl)ureado]]-4,9-diazadodecane (21% inhibition at 0.01 mM); Homo sapiens [Sharma 2010]
- 1,12-bis-[5-[1-(N,N-diphenyl)carbamyl]ureado]-4,9-diazadodecane (73.9% inhibition at 0.01 mM); Homo sapiens [Sharma 2010]
- 1,15-bis(N5-[3,3-(diphenyl)propyl]-N1-biguanido)-4,12-diazapentadecane; Homo sapiens [Huang 2007]
- 1,15-bis-[3-[1-(1,1-diphenylmethyl)thioureado]]-4,12-diazapentadecane (71.1% inhibition at 0.01 mM); Homo sapiens [Sharma 2010]
- 1,15-bis-[3-[1-(2,2-diphenylethyl)thioureado]]-4,12-diazapentadecane (80.5% inhibition at 0.01 mM); Homo sapiens [Sharma 2010]
- 1,15-bis-[3-[1-(3,3-diphenylpropyl)thioureado]]-4,12-diazapentadecane (22.7% inhibition at 0.01 mM); Homo sapiens [Sharma 2010]
- 1,15-bis-[3-[1-(3,3-diphenylpropyl)ureado]]-4,12-diazapentadecane (48.5% inhibition at 0.01 mM); Homo sapiens [Sharma 2010]
- 1,15-bis-[3-[1-(benzyl)thioureado]]-4,12-diazapentadecane (64.1% inhibition at 0.01 mM); Homo sapiens [Sharma 2010]
- 1,15-bis-[3-[1-(benzyl)ureado]]-4,12-diazapentadecane; Homo sapiens [Sharma 2010]
- 1,15-bis-[3-[1-(ethyl)ureado]]-4,12-diazapentadecane; Homo sapiens [Sharma 2010]
- 1,15-bis-[3-[1-(n-propyl)ureado]]-4,12-diazapentadecane (8.5% inhibition at 0.01 mM); Homo sapiens [Sharma 2010]
- 1,15-bis-[5-[1-(N,N-diphenyl)carbamyl]ureado]-4,12-diazapentadecane (30.0% inhibition at 0.01 mM); Homo sapiens [Sharma 2010]
- 3,8,13,18,23-pentaazapentacosan-1-ol; Homo sapiens [Huang 2009a, Huang 2009b]
- 3-[(E)-2-[2-(5-fluoro-2-hydroxyphenyl)pyridin-4-yl]ethenyl]N'-hydroxybenzene-1-carboximidamide (potently inhibits LSD1 in a reversible and FAD competitive manner. Compound is capable of upregulating the expression of the surrogate cellular biomarker CD86 in THP-1 human leukemia cells and shows good inhibition against THP-1 and MOLM-13 cells with IC50 values of 5.76 and 8.34 microM); Homo sapiens [Duan 2018]
- 4-([[(1S,2R)-2-phenylcyclopropyl]amino]ethyl)benzamide (tranylcypromine-based inhibitor with selectivity for LSD1 over MAO-A and MAO-B); Homo sapiens [Schulz-Fincke 2018]
- 4-([[(1S,2R)-2-phenylcyclopropyl]amino]ethyl)benzene-1-sulfonamide (tranylcypromine-based inhibitor with selectivity for LSD1 over MAO-A and MAO-B); Homo sapiens [Schulz-Fincke 2018]
- [histone H3 peptide 21mer]-L-arginine4 (competitive inhibition of LSD2); Mus musculus [Karytinos 2009]
- [histone H3 peptide 21mer]-L-glutamine4 (competitive inhibition of LSD2); Mus musculus [Karytinos 2009]
- [histone H3 peptide 21mer]-L-lysine4 (the demethylated peptide, product of the LSD2 reaction, inhibits LSD2); Mus musculus [Karytinos 2009]
- [histone H3 peptide 21mer]-L-methionine4 (competitive inhibition of LSD2); Mus musculus [Karytinos 2009]
- [histone H3 peptide 21mer]-N6,N6,N6-trimethyl-L-lysine4; Mus musculus [Karytinos 2009]
- [histone H3 peptide]-N6-methyl-L-lysine9; Mus musculus [Karytinos 2009]
- biguanide (inhibits LSD1 and is capable of reactivating genes that are pathologically silenced in the development of colon cancer); Homo sapiens [Forneris 2008]
- bis-[3-[1-(benzyl)thioureado]]-4,9-diazadodecane (25.2% inhibition at 0.01 mM); Homo sapiens [Sharma 2010]
- bisguanidine polyamine analogues (inhibit LSD1 and are capable of reactivating genes that are pathologically silenced in the development of colon cancer); Homo sapiens [Forneris 2008]
- glycerol (inhibits at 10%, activates at above 30%); Arabidopsis thaliana [Spedaletti 2008]
- GSK2879552 (inhibitor targets the FAD domain); Mus musculus [Tan 2019]
- HCF-1 (a component of the Set1 and MLL1 histone H3 Lys4 methyltransferase complexes, which coordinates modulation of repressive H3 Lys9 methylation levels with addition of activating H3 Lys4 trimethylation marks); Homo sapiens [Liang 2009]
- histone H3 (full-length histone H3, which lacks any posttranslational modifications, is a tight-binding, competitive inhibitor; full-length histone H3, which lacks any posttranslational modifications, is a tight-binding, competitive inhibitor of KDM1A demethylation activity with a Ki of 18.9 nM, a value that is approximately 100fold higher than that of the 21-mer peptide of H3. The relative H3 affinity is independent of preincubation time, suggesting that H3 rapidly reaches equilibrium with KDM1A, tight-binding nature of the H3/KDM1A interaction, kinetics, overview. No other core histones exhibits inhibition of KDM1A demethylation activity, which is consistent with H3 being the preferred histone substrate of KDM1A versus H2A, H2B, and H4. Inhibition profiling of full-length histone H3 against KDM1A); Homo sapiens [Burg 2016]
- histone H3 1-21 peptide (21-mer H3-derived peptide); Homo sapiens [Burg 2016]
- histone H3-1-21 (peptide corresponding to the first 21 amino acids of the N-terminal tail of histone H3, competitive inhibitor); Homo sapiens [Burg 2016]
- KCl (50 mM, 50% inhibition); Arabidopsis thaliana [Spedaletti 2008]
- L-alanyl-L-arginyl-L-threonyl-6-(aziridin-1-yl)norleucyl-L-glutaminyl-L-threonyl-L-alanyl-L-arginyl-L-lysyl-L-seryl-L-threonylglycylglycyl-L-lysyl-L-alanyl-L-prolyl-L-arginyl-L-lysyl-L-glutaminyl-L-leucyl-L-alanine (compound 2 decomposes when lyophilized to dryness); Homo sapiens [Culhane 2006]
- L-alanyl-L-arginyl-L-threonyl-6-[(methylsulfonyl)oxy]norleucyl-L-glutaminyl-L-threonyl-L-alanyl-L-arginyl-L-lysyl-L-seryl-L-threonylglycylglycyl-L-lysyl-L-alanyl-L-prolyl-L-arginyl-L-lysyl-L-glutaminyl-L-leucyl-L-alanine (mesylate peptide); Homo sapiens [Culhane 2006]
- L-alanyl-L-arginyl-L-threonyl-6-hydroxynorleucyl-L-glutaminyl-L-threonyl-L-alanyl-L-arginyl-L-lysyl-L-seryl-L-threonylglycylglycyl-L-lysyl-L-alanyl-L-prolyl-L-arginyl-L-lysyl-L-glutaminyl-L-leucyl-L-alanine (a peptide containing an oxa-analogue of lysine at the fourth position of a 21 amino acid N-terminal histone H3 tail); Homo sapiens [Culhane 2006]
- L-alanyl-L-arginyl-L-threonyl-L-methionyl-L-glutaminyl-L-threonyl-L-alanyl-L-arginyl-L-lysyl-L-seryl-L-threonylglycylglycyl-L-lysyl-L-alanyl-L-prolyl-L-arginyl-L-lysyl-L-glutaminyl-L-leucine; Homo sapiens [Amano 2017]
- L-alanyl-L-arginyl-L-threonyl-N6-(prop-2-yn-1-yl)lysyl-L-glutaminyl-L-threonyl-L-alanyl-L-arginyl-L-lysyl-L-seryl-L-threonylglycylglycyl-L-lysyl-L-alanyl-L-prolyl-L-arginyl-L-lysyl-L-glutaminyl-L-leucyl-L-alanine (a propargyl-Lys-derivatized peptide, MALDI-TOF spectrum of inhibitor-FAD conjugate, the reduced FAD (FADH2) undergoes nucleophilic attack on the propargylic imine and creates the covalent adduct); Homo sapiens [Culhane 2006]
- L-arginyl-L-threonyl-L-methionyl-L-glutaminyl-L-threonyl-L-alanyl-L-arginyl-L-lysyl-L-seryl-L-threonylglycylglycyl-L-lysyl-L-alanyl-L-prolyl-L-arginyl-L-lysyl-L-glutaminyl-L-leucine; Homo sapiens [Amano 2017]
- L-homoseryseryl-L-arginyl-L-threonyl-L-methionyl-L-glutaminyl-L-threonyl-L-alanyl-L-arginyl-L-lysyl-L-seryl-L-threonylglycylglycyl-L-lysyl-L-alanyl-L-prolyl-L-arginyl-L-lysyl-L-glutaminyl-L-leucyl-(N6-(L-homoseryl))-L-lysine (enzyme binding structure, overview); Homo sapiens [Amano 2017]
- L-seryl-L-arginyl-L-threonyl-L-methionyl-L-glutaminyl-L-threonyl-L-alanyl-L-arginyl-L-lysyl-L-seryl-L-threonylglycylglycyl-L-lysyl-L-alanyl-L-prolyl-L-arginyl-L-lysyl-L-glutaminyl-L-leucine (enzyme binding structure, overview); Homo sapiens [Amano 2017]
- MgCl2 (75% inhibition at 50 mM); Arabidopsis thaliana [Spedaletti 2008]
- N,N''''-[butane-1,4-diylbis(iminopropane-3,1-diyl)]bis[N'-(2,2-diphenylethyl)(imidodicarbonimidic diamide)]; Homo sapiens [Huang 2007]
- N,N''''-[butane-1,4-diylbis(iminopropane-3,1-diyl)]bis[N'-(3,3-diphenylpropyl)(imidodicarbonimidic diamide)]; Homo sapiens [Huang 2007]
- N,N''''-[heptane-1,7-diylbis(iminopropane-3,1-diyl)]bis[N'-(2,2-diphenylethyl)(imidodicarbonimidic diamide)]; Homo sapiens [Huang 2007]
- N,N''''-[heptane-1,7-diylbis(iminopropane-3,1-diyl)]bis[N'-(3,3-diphenylpropyl)(imidodicarbonimidic diamide)]; Homo sapiens [Huang 2007]
- N,N''''-[propane-1,3-diylbis(iminopropane-3,1-diyl)]bis[N'-(2,2-diphenylethyl)(imidodicarbonimidic diamide)]; Homo sapiens [Huang 2007]
- N,N''''-[propane-1,3-diylbis(iminopropane-3,1-diyl)]bis[N'-(3,3-diphenylpropyl)(imidodicarbonimidic diamide)]; Homo sapiens [Huang 2007]
- N,N'-diethyl-5,11,17,22,27,33-hexaazaoctatriacontane-1,38-diamine; Homo sapiens [Huang 2009a, Huang 2009b]
- N,N'-diethyl-5,11,17,23,28,33,39,45-octaazapentacontane-1,50-diamine; Homo sapiens [Huang 2009a, Huang 2009b]
- N-(hydroxyacetyl)-L-alanyl-L-arginyl-L-threonyl-L-methionyl-L-glutaminyl-L-threonyl-L-alanyl-L-arginyl-L-lysyl-L-seryl-L-threonylglycylglycyl-L-lysyl-L-alanyl-L-prolyl-L-arginyl-N6-(hydroxyacetyl)-L-lysyl-L-glutaminyl-L-leucine; Homo sapiens [Amano 2017]
- N-(hydroxyacetyl)-L-alanyl-L-arginyl-L-threonyl-L-methionyl-L-glutaminyl-L-threonyl-L-alanyl-L-arginyl-L-lysyl-L-seryl-L-threonylglycylglycyl-N6-(hydroxyacetyl)-L-lysyl-L-alanyl-L-prolyl-L-arginyl-L-lysyl-L-glutaminyl-L-leucine; Homo sapiens [Amano 2017]
- N-ethyl-N'-[[2-([[4-([[2-([[4-(ethylamino)butyl]amino]methyl)cyclopropyl]methyl]amino)butyl]amino]methyl)cyclopropyl]methyl]butane-1,4-diamine; Homo sapiens [Huang 2009a, Huang 2009b]
- N-methyl-N-propargylbenzylamine hydrochloride (i.e. pargyline); Mus musculus [Popova 2016]
- N2-L-alanyl-L-arginyl-L-threonyl-L-methionyl-L-glutaminyl-L-threonyl-L-alanyl-L-arginyl-L-lysyl-L-seryl-L-threonylglycylglycyl-L-lysyl-L-alanyl-L-prolyl-L-arginyl-N6-(2-hydroxyacetyl)-L-lysyl-L-glutaminyl-L-leucine; Homo sapiens [Amano 2017]
- N2-L-alanyl-L-arginyl-L-threonyl-L-methionyl-L-glutaminyl-L-threonyl-L-alanyl-L-arginyl-L-lysyl-L-seryl-L-threonylglycylglycyl-N6-(2-hydroxyacetyl)-L-lysyl-L-alanyl-L-prolyl-L-arginyl-L-lysyl-L-glutaminyl-L-leucine; Homo sapiens [Amano 2017]
- N2-L-seryl-L-arginyl-L-threonyl-L-methionyl-L-glutaminyl-L-threonyl-L-alanyl-L-arginyl-L-lysyl-L-seryl-L-threonylglycylglycyl-L-lysyl-L-alanyl-L-prolyl-L-arginyl-(N6-(L-seryl))-L-lysyl-L-glutaminyl-L-leucine; Homo sapiens [Amano 2017]
- N2-L-seryl-L-arginyl-L-threonyl-L-methionyl-L-glutaminyl-L-threonyl-L-alanyl-L-arginyl-L-lysyl-L-seryl-L-threonylglycylglycyl-L-lysyl-L-alanyl-L-prolyl-L-arginyl-L-lysyl-L-glutaminyl-L-leucyl-(N6-(L-seryl))-L-lysine-amide (enzyme binding structure, overview); Homo sapiens [Amano 2017]
- N2-L-seryl-L-arginyl-L-threonyl-L-methionyl-L-glutaminyl-L-threonyl-L-alanyl-L-arginyl-L-lysyl-L-seryl-L-threonylglycylglycyl-L-lysyl-L-alanyl-L-prolyl-L-arginyl-L-lysyl-L-glutaminyl-L-leucyl-L-alanyl-L-threonyl-(N6-(L-seryl))-L-lysine-amide; Homo sapiens [Amano 2017]
- PCPA-Lys-4 H3-11 (11-mer histone H3 peptide because the 11-mer bearing a trans-2-phenylcyclopropylamine moiety at Lys-4); Homo sapiens [Kakizawa 2018]
- PCPA-Orn-4 H3-11 (11-mer histone H3 peptide because the 11-mer bearing a trans-2-phenylcyclopropylamine moiety at Orn-4); Homo sapiens [Kakizawa 2018]
- peptide H3K4M (the modified H3 peptide with substitution of Lys4 to Met [H3K4M] is known to be a potent competitive inhibitor of LSD1); Homo sapiens [Amano 2017]
- Phenelzine (inhibitor targets both the flavin adenine dinucleotide and CoREST binding domains of LSD1. Treatment reduces nuclear demethylase activity and increases transcription and expression of M1-like signatures both in vitro and in a murine triple-negative breast cancer model); Mus musculus [Tan 2019]
- sodium butyrate (a histone deacetylase (HDAC) inhibitor); Homo sapiens [Lee 2006b]
- trans-2-phenylcyclopropylamine (i.e. parnate or tranylcypromine, TCP); Mus musculus [Popova 2016]
- tranylcypromine; Mus musculus, Homo sapiens [Lee 2006a, Schulte 2009]
- tranylcypromine (an amino oxidase inhibitor, upregulates hTERT expression and telomerase activity concomitant with elevated H3K4me2 levels and H3 acetylation at the hTERT proximal promoter in cancer cells); Homo sapiens [Zhu 2008]
- tranylcypromine (i.e. Parnate, binding structure analysis and modeling, overview. The LSD1-tranylcypromine complex is not completely composed of the five-membered adduct, but partially contains an intermediate. LSD1-flavin is the only place modified by this inhibition); Homo sapiens [Mimasu 2008b]
- tranylcypromine (inhibits LSD1 by forming a covalent adduct with the flavin moiety through the opening of the inhibitor cyclopropyl ring, binding structure, overview); Drosophila melanogaster, Homo sapiens [Forneris 2008]
- trichostatin A (a histone deacetylase (HDAC) inhibitor); Homo sapiens [Lee 2006b]

References:
[Lee 2006a] Lee, M.G.; Wynder, C.; Schmidt, D.M.; McCafferty, D.G.; Shiekhattar, R. Histone H3 lysine 4 demethylation is a target of nonselective antidepressive medications (2006), Chem. Biol., 13, 563-567.
[Forneris 2005a] Forneris, F.; Binda, C.; Vanoni, M.A.; Mattevi, A.; Battaglioli, E. Histone demethylation catalysed by LSD1 is a flavin-dependent oxidative process (2005), FEBS Lett., 579, 2203-2207.
[Mimasu 2008a] Mimasu, S.; Sengoku, T.; Fukuzawa, S.; Umehara, T.; Yokoyama, S. Crystal structure of histone demethylase LSD1 and tranylcypromine at 2.25 A (2008), Biochem. Biophys. Res. Commun., 366, 15-22.
[Spedaletti 2008] Spedaletti, V.; Polticelli, F.; Capodaglio, V.; Schinina, M.E.; Stano, P.; Federico, R.; Tavladoraki, P. Characterization of a lysine-specific histone demethylase from Arabidopsis thaliana (2008), Biochemistry, 47, 4936-4947.
[Forneris 2009] Forneris, F.; Battaglioli, E.; Mattevi, A.; Binda, C. New roles of flavoproteins in molecular cell biology: histone demethylase LSD1 and chromatin (2009), FEBS J., 276, 4304-4312.
[Karytinos 2009] Karytinos, A.; Forneris, F.; Profumo, A.; Ciossani, G.; Battaglioli, E.; Binda, C.; Mattevi, A. A novel mammalian flavin-dependent histone demethylase (2009), J. Biol. Chem., 284, 17775-17782.
[Tsai 2008] Tsai, W.W.; Nguyen, T.T.; Shi, Y.; Barton, M.C. p53-targeted LSD1 functions in repression of chromatin structure and transcription in vivo (2008), Mol. Cell. Biol., 28, 5139-5146.
[Ciccone 2009] Ciccone, D.N.; Su, H.; Hevi, S.; Gay, F.; Lei, H.; Bajko, J.; Xu, G.; Li, E.; Chen, T. KDM1B is a histone H3K4 demethylase required to establish maternal genomic imprints (2009), Nature, 461, 415-418.
[Hu 2009] Hu, X.; Li, X.; Valverde, K.; Fu, X.; Noguchi, C.; Qiu, Y.; Huang, S. LSD1-mediated epigenetic modification is required for TAL1 function and hematopoiesis (2009), Proc. Natl. Acad. Sci. USA, 106, 10141-10146.
[Forneris 2008] Forneris, F.; Binda, C.; Battaglioli, E.; Mattevi, A. LSD1: oxidative chemistry for multifaceted functions in chromatin regulation (2008), Trends Biochem. Sci., 33, 181-189.
[Huang 2009a] Huang, Y.; Stewart, T.M.; Wu, Y.; Baylin, S.B.; Marton, L.J.; Perkins, B.; Jones, R.J.; Woster, P.M.; Casero, R.A. Novel oligoamine analogues inhibit lysine-specific demethylase 1 and induce reexpression of epigenetically silenced genes (2009), Clin. Cancer Res., 15, 7217-7228.
[Sharma 2010] Sharma, S.K.; Wu, Y.; Steinbergs, N.; Crowley, M.L.; Hanson, A.S.; Casero, R.A.; Woster, P.M. (Bis)urea and (bis)thiourea inhibitors of lysine-specific demethylase 1 as epigenetic modulators (2010), J. Med. Chem., 53, 5197-5212.
[Luka 2011a] Luka, Z.; Moss, F.; Loukachevitch, L.V.; Bornhop, D.J.; Wagner, C. Histone demethylase LSD1 is a folate-binding protein (2011), Biochemistry, 50, 4750-4756.
[Mosammaparast 2013] Mosammaparast, N.; Kim, H.; Laurent, B.; Zhao, Y.; Lim, H.J.; Majid, M.C.; Dango, S.; Luo, Y.; Hempel, K.; Sowa, M.E.; Gygi, S.P.; Steen, H.; Harper, J.W.; Yankner, B.; Shi, Y. The histone demethylase LSD1/KDM1A promotes the DNA damage response (2013), J. Cell Biol., 203, 457-470.
[Burg 2016] Burg, J.M.; Gonzalez, J.J.; Maksimchuk, K.R.; McCafferty, D.G. Lysine-specific demethylase 1A (KDM1A/LSD1) product recognition and kinetic analysis of full-length histones (2016), Biochemistry, 55, 1652-1662 .
[Amano 2017] Amano, Y.; Kikuchi, M.; Sato, S.; Yokoyama, S.; Umehara, T.; Umezawa, N.; Higuchi, T. Development and crystallographic evaluation of histone H3 peptide with N-terminal serine substitution as a potent inhibitor of lysine-specific demethylase 1 (2017), Bioorg. Med. Chem., 25, 2617-2624 .
[Liu 2017] Liu, Y.W.; Xia, R.; Lu, K.; Xie, M.; Yang, F.; Sun, M.; De, W.; Wang, C.; Ji, G. LincRNAFEZF1-AS1 represses p21 expression to promote gastric cancer proliferation through LSD1-mediated H3K4me2 demethylation (2017), Mol. Cancer, 16, 39 .
[Vyas 2017] Vyas, R.N.; Meredith, D.; Lane, R.P. Lysine-specific demethylase-1 (LSD1) depletion disrupts monogenic and monoallelic odorant receptor (OR) expression in an olfactory neuronal cell line (2017), Mol. Cell. Neurosci., 82, 1-11 .
[Popova 2016] Popova, E.Y.; Pinzon-Guzman, C.; Salzberg, A.C.; Zhang, S.S.; Barnstable, C.J. LSD1-mediated demethylation of H3K4me2 is required for the transition from late progenitor to differentiated mouse rod photoreceptor (2016), Mol. Neurobiol., 53, 4563-4581 .
[Mimasu 2008b] Mimasu, S.; Sengoku, T.; Fukuzawa, S.; Umehara, T.; Yokoyama, S. Crystal structure of histone demethylase LSD1 and tranylcypromine at 2.25 A (2008), Biochem. Biophys. Res. Commun., 366, 15-22 .
[Janzer 2012] Janzer, A.; Lim, S.; Fronhoffs, F.; Niazy, N.; Buettner, R.; Kirfel, J. Lysine-specific demethylase 1 (LSD1) and histone deacetylase 1 (HDAC1) synergistically repress proinflammatory cytokines and classical complement pathway components (2012), Biochem. Biophys. Res. Commun., 421, 665-670 .
[Gaweska 2009] Gaweska, H.; Henderson Pozzi, M.; Schmidt, D.M.; McCafferty, D.G.; Fitzpatrick, P.F. Use of pH and kinetic isotope effects to establish chemistry as rate-limiting in oxidation of a peptide substrate by LSD1 (2009), Biochemistry, 48, 5440-5445 .
[Luka 2011b] Luka, Z.; Moss, F.; Loukachevitch, L.V.; Bornhop, D.J.; Wagner, C. Histone demethylase LSD1 is a folate-binding protein (2011), Biochemistry, 50, 4750-4756 .
[Marmorstein 2009] Marmorstein, R.; Trievel, R.C. Histone modifying enzymes structures, mechanisms, and specificities (2009), Biochim. Biophys. Acta, 1789, 58-68 .
[Duan 2018] Duan, Y.; Qin, W.; Suo, F.; Zhai, X.; Guan, Y.; Wang, X.; Zheng, Y.; Liu, H. Design, synthesis and in vitro evaluation of stilbene derivatives as novel LSD1 inhibitors for AML therapy (2018), Bioorg. Med. Chem., 26, 6000-6014 .
[Kakizawa 2018] Kakizawa, T.; Ota, Y.; Itoh, Y.; Suzuki, T. Histone H3 peptides incorporating modified lysine residues as lysine-specific demethylase 1 inhibitors (2018), Bioorg. Med. Chem. Lett., 28, 167-169 .
[Schulte 2009] Schulte, J.H.; Lim, S.; Schramm, A.; Friedrichs, N.; Koster, J.; Versteeg, R.; Ora, I.; Pajtler, K.; Klein-Hitpass, L.; Kuhfittig-Kulle, S.; Metzger, E.; Schuele, R.; Eggert, A.; Buettner, R.; Kirfel, J. Lysine-specific demethylase 1 is strongly expressed in poorly differentiated neuroblastoma implications for therapy (2009), Cancer Res., 69, 2065-2071 .
[Huang 2009b] Huang, Y.; Stewart, T.M.; Wu, Y.; Baylin, S.B.; Marton, L.J.; Perkins, B.; Jones, R.J.; Woster, P.M.; Casero, R.A. Novel oligoamine analogues inhibit lysine-specific demethylase 1 and induce reexpression of epigenetically silenced genes (2009), Clin. Cancer Res., 15, 7217-7228 .
[Brasacchio 2009] Brasacchio, D.; Okabe, J.; Tikellis, C.; Balcerczyk, A.; George, P.; Baker, E.K.; Calkin, A.C.; Brownlee, M.; Cooper, M.E.; El-Osta, A. Hyperglycemia induces a dynamic cooperativity of histone methylase and demethylase enzymes associated with gene-activating epigenetic marks that coexist on the lysine tail (2009), Diabetes, 58, 1229-1236 .
[Schulz-Fincke 2018] Schulz-Fincke, J.; Hau, M.; Barth, J.; Robaa, D.; Willmann, D.; Kuerner, A.; Haas, J.; Greve, G.; Haydn, T.; Fulda, S.; Luebbert, M.; Luedeke, S.; Berg, T.; Sippl, W.; Schuele, R.; Jung, M. Structure-activity studies on N-substituted tranylcypromine derivatives lead to selective inhibitors of lysine specific demethylase 1 (LSD1) and potent inducers of leukemic cell differentiation (2018), Eur. J. Med. Chem., 144, 52-67 .
[Hirano 2017] Hirano, K.; Namihira, M. FAD influx enhances neuronal differentiation of human neural stem cells by facilitating nuclear localization of LSD1 (2017), FEBS open bio, 7, 1932-1942 .
[Tan 2019] Tan, A.H.Y.; Tu, W.; McCuaig, R.; Hardy, K.; Donovan, T.; Tsimbalyuk, S.; Forwood, J.K.; Rao, S. Lysine-specific histone demethylase 1A regulates macrophage polarization and checkpoint molecules in the tumor microenvironment of triple-negative breast cancer (2019), Front. Immunol., 10, 1351 .
[Culhane 2006] Culhane, J.C.; Szewczuk, L.M.; Liu, X.; Da, G.; Marmorstein, R.; Cole, P.A. A mechanism-based inactivator for histone demethylase LSD1 (2006), J. Am. Chem. Soc., 128, 4536-4537 .
[Lee 2006b] Lee, M.G.; Wynder, C.; Bochar, D.A.; Hakimi, M.A.; Cooch, N.; Shiekhattar, R. Functional interplay between histone demethylase and deacetylase enzymes (2006), Mol. Cell. Biol., 26, 6395-6402 .
[Liang 2009] Liang, Y.; Vogel, J.; Narayanan, A.; Peng, H.; Kristie, T. Inhibition of the histone demethylase LSD1 blocks alpha-herpesvirus lytic replication and reactivation from latency (2009), Nat. Med., 15, 1312-1317 .
[Zhu 2008] Zhu, Q.; Liu, C.; Ge, Z.; Fang, X.; Zhang, X.; Straat, K.; Bjoerkholm, M.; Xu, D. Lysine-specific demethylase 1 (LSD1) is required for the transcriptional repression of the telomerase reverse transcriptase (hTERT) gene (2008), PLoS ONE, 3, e1446 .
[Kong 2011] Kong, X.; Ouyang, S.; Liang, Z.; Lu, J.; Chen, L.; Shen, B.; Li, D.; Zheng, M.; Li, K.K.; Luo, C.; Jiang, H. Catalytic mechanism investigation of lysine-specific demethylase 1 (LSD1) a computational study (2011), PLoS ONE, 6, e25444 .
[Huang 2007] Huang, Y.; Greene, E.; Murray Stewart, T.; Goodwin, A.C.; Baylin, S.B.; Woster, P.M.; Casero, R.A. Inhibition of lysine-specific demethylase 1 by polyamine analogues results in reexpression of aberrantly silenced genes (2007), Proc. Natl. Acad. Sci. USA, 104, 8023-8028 .